Kcnn2 (potassium calcium-activated channel subfamily N member 2)
Rattus norvegicus, PhosphoSitePlus regulatory sites

Protein type: Channel, potassium; Membrane protein, integral; Membrane protein, multi-pass
UniProt: P70604

Modified sites with a known effect (1):
- S465 phosphorylation: QAIHQLRsVKMEQRK | domain CaMBD | function: activity, induced | note: Alleviates voltage-dependent inhibition of SK channels by Ca2+. | PMID 30771223
